Toxicity of botulinum toxin type G (botG)

Organism: Homo sapiens
Source: Reactome R-HSA-5250989

Parent pathway: Clostridium neurotoxicity

Botulinum toxin type G (botG) is rarely if ever associated with human disease (Hatheway 1995) and a pathway by which it might enter the circulation from the human gut has not been described. Nevertheless, the toxin itself, a disulfide-bonded heavy chain (HC) - light chain (LC) heterodimer ("dichain"), is capable of binding to neurons by interactions with cell-surface ganglioside and syntagmin 1 (SYT1) (Peng et al. 2012; Willjes et al. 2013), the bound toxin can enter synaptic vesicles and release its LC moiety into the cytosol of targeted cells (Montal 2010), and the botG LC can cleave vesicle-associated membrane proteins 1 and 2 (VAMP1 and 2) on the cytosolic face of the synaptic vesicle membrane (Schiavo et al. 1994; Yamasaki et al. 1994). These four events are annotated here.
PMID: 8051110, 20233039, 22454523, 7910017, 8542759, 23647335

Steps in order:

(1) botG HC:LC binds SYT1 and GT1b on the target cell surface
The botulinum toxin type G disulfide-bonded heavy chain - light chain heterodimer ("dichain") (botG HC:LC) binds ganglioside GT1b and synaptotagmin-1 (SYT1) on the plasma membrane of a human target cell. In vivo, this process specifically targets synapses at neuromuscular junctions, where toxin association with ganglioside may position it to bind efficiently to SYT1 when that protein is exposed at the cell surface by exocytosis (Peng et al. 2012; Willjes et al. 2013).
Equation: botG HC:LC dimer [extracellular region] + SYT1 [plasma membrane] + GT1b ganglioside [plasma membrane] -> botG:SYT1:GT1b [plasma membrane]
Where:
  botG HC:LC dimer = complex of BoNT/G LC:Zn2+ disulfide bonded, BoNT Heavy chain Type G (botG)
  BoNT/G LC:Zn2+ disulfide bonded = complex of Zn2+, botG(2-442) disulfide bonded
  botG(2-442) disulfide bonded: with L-cystine (cross-link) at 436
  BoNT Heavy chain Type G (botG): with L-cystine (cross-link) at 450
  GT1b ganglioside = ganglioside GT1b
  botG:SYT1:GT1b = complex of SYT1, BoNT/G HC:LC dimer, GT1b ganglioside
  BoNT/G HC:LC dimer = complex of BoNT Heavy chain Type G (botG), BoNT/G LC:Zn2+ disulfide bonded
PMID: 22454523, 23647335
Next: step 2

(2) botG:SYT1:GT1b internalized from target cell plasma membrane to synaptic vesicle membrane
Synaptic vesicles re-form rapidly after exocytosis, carrying vesicle membrane proteins that had been exposed on the cell surface by exocytosis back into the cell (Sudhoff 2004). The botulinum toxin type G disulfide-bonded heavy chain - light chain heterodimer (botG HC:LC) bound to ganglioside GT1b and syntagmin 1 (SYT1) is inferred to be taken up as well, delivering it to the re-formed synaptic vesicle.
Equation: botG:SYT1:GT1b [plasma membrane] -> botG:SYT1:GT1b [synaptic vesicle membrane]
PMID: 15217342
Next: step 3

(3) botG HC transports botG LC from target cell synaptic vesicle membrane into cytosol
By analogy to the process described for botulinum toxin type A (Koriazova and Montal 2003; Montal 2010), acidification, a normal step in synaptic vesicle recycling, is inferred to cause a conformational change in the botulinum toxin type G disulfide-bonded heavy chain - light chain dimer (BoNT/G HC:LC) it contains, allowing the HC part of the toxin to function as a channel through which its LC part is extruded into the neuronal cytosol. The HC - LC disulfide bond is cleaved. Recent studies in vitro suggest that GT1b ganglioside associated with the toxin may play a role in this process (Sun et al. 2012).
Equation: botG:SYT1:GT1b [synaptic vesicle membrane] -> botG LC:Zn2+ [cytosol] + GT1b ganglioside [synaptic vesicle membrane] + SYT1 [synaptic vesicle membrane] + botG(443-1297) [synaptic vesicle membrane]
Catalyst: botG:SYT1:GT1b [synaptic vesicle membrane], transmembrane protein transporter activity (active unit: BoNT Heavy chain Type G (botG))
Positive regulators: H+ [synaptic vesicle lumen]
Where:
  botG LC:Zn2+ = complex of botG(2-442), Zn2+
PMID: 20233039
Next: step 4, step 5

(4) botG LC cleaves target cell VAMP1
Botulinum toxin type G light chain (botG LC), in the cytosol of a target cell, catalyzes the removal of an aminoterminal peptide from vesicle-associated membrane protein 1 (VAMP1). botG LC is a zinc metalloprotease (Schiavo et al. 1994; Yamasaki et al. 1994). VAMP1 is associated with the cytosolic face of the target cell synaptic vesicle and is required for vesicle docking and exocytosis.Its cleavage by botulinum toxin blocks synaptic vesicle fusion with the plasma membrane and neurotransmitter release (Sudhof et al, 1993; Sudhof 2004).
Equation: VAMP1 [synaptic vesicle membrane] -> VAMP1(1-83) [cytosol] + VAMP1(84-118) [synaptic vesicle membrane]
Catalyst: botG LC:Zn2+ [cytosol], metalloendopeptidase activity (EC 3.4.24.-)
PMID: 8051110, 7527117, 15217342, 7910017

(5) botG LC cleaves target cell VAMP2
Botulinum toxin type G light chain (botG LC), in the cytosol of a target cell, catalyzes the removal of an aminoterminal peptide from vesicle-associated membrane protein 2 (VAMP2). botG LC is a zinc metalloprotease (Schiavo et al. 1994; Yamasaki et al. 1994). VAMP2 is associated with the cytosolic face of the target cell synaptic vesicle and is required for vesicle docking and exocytosis. Its cleavage by botulinum toxin blocks synaptic vesicle fusion with the plasma membrane and neurotransmitter release (Sudhof et al, 1993; Sudhof 2004).
Equation: VAMP2 [synaptic vesicle membrane] -> VAMP2(2-81) [cytosol] + VAMP2(82-116) [synaptic vesicle membrane]
Catalyst: botG LC:Zn2+ [cytosol], metalloendopeptidase activity (EC 3.4.24.-)
PMID: 8051110, 8402889, 15217342, 7910017

Genes (3): SYT1, VAMP1, VAMP2
Clostridium botulinum genes: botG